aristolactam I
Mus musculus, Comparative Toxicogenomics Database, MeSH C121135

Interactions in context:
- [Dicumarol results in decreased activity of NQO1 protein] which results in decreased abundance of aristolactam I (PMID 21613233)
